Regulon: QorR regulon
Organism: Streptomyces scabiei 87.22
Source: RegPrecise 3
Regulator type: Transcription factor
Regulation mode: repressor
Size: 3 genes in 2 operons
Method: comparative genomics reconstruction; positions are relative to the first gene's start codon
Biological process: Energy metabolism
Regulator family: HxlR
Regulator locus tag: SCAB_37581
Regulog: QorR - Streptomycetaceae

Regulated operons:
- qorD-qorB. Site: GTACTTTCGCAGAGTTAGCGC at -68 (score 5.9). Genes: qorD (SCAB_37591): NADPH:quinone oxidoreductase 2, possible protective/detoxification role; qorB (SCAB_37601): Quinone oxidoreductase 2, NAD(P)H dependent (EC 1.6.5.2).
- qorR. Site: GCGCTAACTCTGCGAAAGTAC at -44 (score 5.9). Genes: qorR (SCAB_37581): Redox-sensing transcriptional regulator QorR, HxlR family.
